Relations of Homo sapiens SLC4A10 in Recon X, through Pathway Commons
The pairs below are inferred automatically from reactions and complexes. Any citations are for those, not for the pair itself.

SLC4A10 catalyses a step that follows the step catalysed by ATP1A1 [PMID 2430951, 2477373, 2559024, 2838329, 8798450, 8833915 and 13 more]; ATP1A2 [PMID 2430951, 2477373, 2559024, 2838329, 8798450, 8833915 and 13 more]; ATP1A3 [PMID 2430951, 2477373, 2559024, 2838329, 8798450, 8833915 and 13 more]; ATP1A4 [PMID 2430951, 2477373, 2559024, 2838329, 8798450, 8833915 and 13 more]; ATP1B1 [PMID 2430951, 2477373, 2559024, 2838329, 8798450, 8833915 and 13 more]; ATP1B2 [PMID 2430951, 2477373, 2559024, 2838329, 8798450, 8833915 and 13 more]; ATP1B3 [PMID 2430951, 2477373, 2559024, 2838329, 8798450, 8833915 and 13 more]; ATP1B4 [PMID 8833915, 9159180, 10456317, 14722772]; CA1 [PMID 7574487, 11101628, 11172051, 11676494, 14600151, 14722772]; CA12 [PMID 7574487, 11101628, 11172051, 11676494, 14600151, 14722772]; CA13 [PMID 7574487, 11101628, 11172051, 11676494, 14600151, 14722772]; CA2 [PMID 7574487, 11101628, 11172051, 11676494, 14600151, 14722772]; CA3 [PMID 7574487, 11101628, 11172051, 11676494, 14600151, 14722772]; CA4 [PMID 7574487, 11101628, 11172051, 11676494, 14600151, 14722772]; CA7 [PMID 7574487, 11101628, 11172051, 11676494, 14600151, 14722772]; CA9 [PMID 7574487, 11101628, 11172051, 11676494, 14600151, 14722772]; CLTRN [PMID 14722772, 15632147, 18195088, 18400692, 19184091, 19657969]; LPO [PMID 10753880, 14722772]; PRDX6 [PMID 10753880, 14722772]; RRM1 [PMID 1324004, 2206910, 12719981, 14722772, 15166008, 16956961 and 2 more]; RRM2 [PMID 1324004, 2206910, 12719981, 14722772, 15166008, 16956961 and 2 more]; RRM2B [PMID 1324004, 2206910, 12719981, 14722772, 15166008, 16956961 and 2 more]; SLC10A2 [PMID 6469982, 7592981, 8132774, 9109432, 12851823, 14722772 and 1 more]; SLC11A2 [PMID 11076394, 11076396, 14579113, 14722772]; SLC12A1 [PMID 7629105, 8640224, 10362779, 10617769, 12657561, 12739168 and 2 more].
SLC4A10 catalyses a step that follows the step catalysed by SLC12A3 [PMID 8528245, 8670281, 8812482, 10362779, 12739168, 14722772 and 1 more]; SLC12A4 [PMID 8663127, 10187864, 10347194, 10600773, 12657561, 12739168 and 2 more]; SLC12A5 [PMID 8663127, 10187864, 10347194, 10600773, 12657561, 12739168 and 2 more]; SLC12A6 [PMID 8663127, 10187864, 10347194, 10600773, 12657561, 12739168 and 2 more]; SLC12A7 [PMID 8663127, 10187864, 10347194, 10600773, 12657561, 12739168 and 2 more]; SLC13A1 [PMID 10811962, 11161786, 14722772]; SLC13A2 [PMID 8946005, 8967342, 12177002, 12445824, 14722772]; SLC13A3 [PMID 10099705, 10794676, 11076394, 11076396, 14579113, 14722772]; SLC13A4 [PMID 10535998, 14722772, 15607730]; SLC13A5 [PMID 8946005, 8967342, 12177002, 12445824, 14722772]; SLC17A1 [PMID 8815811, 12750889, 12759754, 12811560, 14722772]; SLC17A2 [PMID 8815811, 12750889, 12759754, 12811560, 14722772]; SLC17A3 [PMID 8815811, 12750889, 12759754, 12811560, 14722772]; SLC17A4 [PMID 8815811, 12750889, 12759754, 12811560, 14722772]; SLC1A1 [PMID 14530974, 14722772]; SLC1A2 [PMID 14530974, 14722772]; SLC1A4 [PMID 11824937, 14502423, 14530974, 14722772]; SLC1A5 [PMID 14530974, 14722772]; SLC1A6 [PMID 14530974, 14722772]; SLC1A7 [PMID 14530974, 14722772]; SLC20A1 [PMID 8815811, 12750889, 12759754, 12811560, 14722772]; SLC22A5 [PMID 10747860, 10891391, 10930503, 11133652, 11325958, 12719981 and 2 more]; SLC23A1 [PMID 10471399, 10556483, 10556521, 10631088, 11396616, 14722772 and 3 more]; SLC24A2 [PMID 9478004, 10484410, 10662833, 11294880, 12379639, 14722772 and 1 more]; SLC24A3 [PMID 9478004, 10484410, 10662833, 11294880, 12379639, 14722772 and 1 more].
SLC4A10 catalyses a step that follows the step catalysed by SLC25A20 [PMID 10823827, 14722772]; SLC26A1 [PMID 12759755, 14722772]; SLC26A11 [PMID 12759755, 14722772]; SLC26A2 [PMID 12759755, 14722772]; SLC26A3 [PMID 2594752, 3015590, 7506871, 7530501, 7683425, 7923606 and 12 more]; SLC26A4 [PMID 12759755, 14722772]; SLC26A7 [PMID 12759755, 14722772]; SLC26A9 [PMID 12759755, 14722772]; SLC27A2 [PMID 10479480, 12856180, 14722772, 15522816]; SLC27A3 [PMID 9878842, 12856180, 14722772, 15522816]; SLC27A4 [PMID 9878842, 12856180, 14722772, 15522816]; SLC27A5 [PMID 10479480, 12856180, 14722772, 15522816]; SLC28A2 [PMID 12856181, 14722772]; SLC28A3 [PMID 12856181, 14722772]; SLC34A2 [PMID 8815811, 12750889, 12759754, 12811560, 14722772]; SLC34A3 [PMID 8815811, 12750889, 12759754, 12811560, 14722772]; SLC38A1 [PMID 1348489, 1376926, 7534987, 8954799, 10391915, 10747860 and 10 more]; SLC38A2 [PMID 1348489, 7534987, 8954799, 10747860, 10891391, 10930503 and 8 more]; SLC38A3 [PMID 10823827, 12845534, 14722772, 18195088]; SLC38A4 [PMID 1348489, 1376926, 7534987, 8954799, 10391915, 10747860 and 10 more]; SLC38A5 [PMID 10823827, 12845534, 14722772, 18195088]; SLC3A1 [PMID 14722772, 14770310]; SLC3A2 [PMID 1348489, 1376926, 7534987, 8954799, 10391915, 10891391 and 10 more]; SLC4A1 [PMID 2594752, 3015590, 7506871, 7530501, 7683425, 7923606 and 13 more]; SLC4A2 [PMID 2594752, 3015590, 7506871, 7530501, 7683425, 7923606 and 13 more].
SLC4A10 catalyses a step that follows the step catalysed by SLC4A7 [PMID 9235899, 9651366, 10347222, 10362779, 10545938, 10978526 and 7 more]; SLC4A9 [PMID 9235899, 9651366, 10347222, 10362779, 10545938, 10978526 and 7 more]; SLC5A1 [PMID 1372904, 2490366, 7537337, 7789985, 8063771, 8559252 and 11 more]; SLC5A10 [PMID 1372904, 1415574, 7537337, 7789985, 8282810, 11133510 and 4 more]; SLC5A11 [PMID 1372904, 7537337, 7789985, 12039040, 12133831, 12748858 and 2 more]; SLC5A12 [PMID 1372904, 1415574, 7537337, 7789985, 8282810, 11133510 and 4 more]; SLC5A2 [PMID 1372904, 1415574, 7537337, 7789985, 8282810, 11133510 and 4 more]; SLC5A3 [PMID 1372904, 1415574, 2490366, 7537337, 7789985, 8063771 and 15 more]; SLC5A5 [PMID 1372904, 2490366, 7537337, 7789985, 8063771, 8559252 and 9 more]; SLC5A7 [PMID 10362779, 11027560, 11068039, 12675135, 14722772, 18319254]; SLC5A9 [PMID 1372904, 1415574, 7537337, 7789985, 8282810, 11133510 and 5 more]; SLC6A1 [PMID 2387399, 7874447, 10362779, 10973981, 12719981, 14722772 and 2 more]; SLC6A11 [PMID 2387399, 7874447, 10362779, 10973981, 12719981, 14722772 and 2 more]; SLC6A12 [PMID 7589472, 10358010, 10362779, 12719981, 14722772, 18319254]; SLC6A13 [PMID 2387399, 7874447, 10362779, 10973981, 12719981, 14722772 and 2 more]; SLC6A14 [PMID 1348489, 1376926, 7534987, 8954799, 10362779, 10391915 and 17 more]; SLC6A2 [PMID 12719981, 14722772]; SLC6A20 [PMID 14722772, 15632147, 18195088, 18400692, 19184091, 19657969]; SLC6A3 [PMID 12719981, 14722772]; SLC6A4 [PMID 7681602, 10362779, 12719981, 14722772, 17506858, 17726476 and 1 more]; SLC6A5 [PMID 8183239, 9845349, 10362779, 12719981, 14722772, 16751771 and 1 more]; SLC6A6 [PMID 1324004, 2206910, 8010975, 10362779, 12719981, 14722772 and 5 more]; SLC6A7 [PMID 7651355, 10362779, 12719981, 14722772, 18319254]; SLC6A8 [PMID 12719981, 14722772]; SLC7A1 [PMID 1348489, 1376926, 7534987, 8954799, 10391915, 10747860 and 10 more].
SLC4A10 catalyses a step that follows the step catalysed by SLC7A2 [PMID 1348489, 1376926, 7534987, 8954799, 10391915, 10747860 and 10 more]; SLC7A3 [PMID 1348489, 1376926, 7534987, 8954799, 10391915, 10747860 and 10 more]; SLC7A5 [PMID 14722772, 14770309, 14770310]; SLC7A6 [PMID 11546643, 14722772, 14770309, 14770310, 18195088]; SLC7A7 [PMID 11546643, 14722772, 14770310, 18195088]; SLC7A9 [PMID 11076394, 11076396, 12811560, 14579113, 14722772]; SLC8A2 [PMID 2484986, 12406570, 14722772]; SLC9A1 [PMID 2536298, 2581505, 7631746, 7759094, 8199403, 8595899 and 4 more]; SLC9A2 [PMID 2536298, 2581505, 7631746, 7759094, 8199403, 8595899 and 4 more]; SLC9A3 [PMID 2536298, 2581505, 7631746, 7759094, 8199403, 8595899 and 4 more]; SLC9A4 [PMID 2536298, 2581505, 7631746, 7759094, 8199403, 8595899 and 4 more]; SLC9A7 [PMID 11279194, 14722772, 15522866]; SLC9A8 [PMID 11279194, 14722772, 15522866]; SLCO1A2 [PMID 8787677, 9007731, 9334206, 12507753, 14722772]; SLCO1B1 [PMID 9007731, 9334206, 10358072, 12507753, 14722772]; SLCO1C1 [PMID 9007731, 9334206, 12507753, 14722772]; SLCO2A1 [PMID 8787677, 9334206, 12507753, 14722772]; SLCO2B1 [PMID 9007731, 9334206, 12507753, 14722772]; SLCO3A1 [PMID 8787677, 9007731, 9334206, 12507753, 14722772]; SLCO4A1 [PMID 8787677, 9007731, 9334206, 12507753, 14722772].
SLC4A10 catalyses a step that precedes the step catalysed by ACACA [PMID 7732023, 9099716, 10362779, 10677481, 14722772, 16854592 and 9 more]; ACACB [PMID 14722772, 20952656]; ATP1A1 [PMID 2430951, 2477373, 2559024, 2838329, 8798450, 8833915 and 13 more]; ATP1A2 [PMID 2430951, 2477373, 2559024, 2838329, 8798450, 8833915 and 13 more]; ATP1A3 [PMID 2430951, 2477373, 2559024, 2838329, 8798450, 8833915 and 13 more]; ATP1A4 [PMID 2430951, 2477373, 2559024, 2838329, 8798450, 8833915 and 13 more]; ATP1B1 [PMID 2430951, 2477373, 2559024, 2838329, 8798450, 8833915 and 13 more]; ATP1B2 [PMID 2430951, 2477373, 2559024, 2838329, 8798450, 8833915 and 13 more]; ATP1B3 [PMID 2430951, 2477373, 2559024, 2838329, 8798450, 8833915 and 13 more]; ATP1B4 [PMID 8833915, 9159180, 10456317, 14722772]; CA1 [PMID 120192, 234739, 1554744, 2169869, 3080418, 4994926 and 21 more]; CA12 [PMID 7574487, 11101628, 11172051, 11676494, 14600151, 14722772]; CA13 [PMID 120192, 234739, 1554744, 2169869, 3080418, 4994926 and 21 more]; CA2 [PMID 120192, 234739, 1554744, 2169869, 3080418, 4994926 and 21 more]; CA3 [PMID 120192, 234739, 1554744, 2169869, 3080418, 4994926 and 21 more]; CA4 [PMID 7574487, 11101628, 11172051, 11676494, 14600151, 14722772]; CA7 [PMID 120192, 234739, 1554744, 2169869, 3080418, 4994926 and 21 more]; CA9 [PMID 7574487, 11101628, 11172051, 11676494, 14600151, 14722772]; CAD [PMID 19472, 4684686, 8619816, 10362779, 14722772, 18319254]; CLTRN [PMID 14722772, 15632147, 18195088, 18400692, 19184091, 19657969]; LPO [PMID 10753880, 14722772]; PRDX6 [PMID 10753880, 14722772]; RRM1 [PMID 1324004, 2206910, 12719981, 14722772, 15166008, 16956961 and 2 more]; RRM2 [PMID 1324004, 2206910, 12719981, 14722772, 15166008, 16956961 and 2 more]; RRM2B [PMID 1324004, 2206910, 12719981, 14722772, 15166008, 16956961 and 2 more].
SLC4A10 catalyses a step that precedes the step catalysed by SLC10A2 [PMID 6469982, 7592981, 8132774, 9109432, 12851823, 14722772 and 1 more]; SLC11A2 [PMID 11076394, 11076396, 14579113, 14722772]; SLC12A1 [PMID 7629105, 8640224, 9355073, 9585600, 10362779, 10617769 and 4 more]; SLC12A3 [PMID 8528245, 8670281, 8812482, 10362779, 12739168, 14722772 and 3 more]; SLC12A4 [PMID 8663127, 10187864, 10347194, 10600773, 12657561, 12739168 and 2 more]; SLC12A5 [PMID 8663127, 10187864, 10347194, 10600773, 12657561, 12739168 and 2 more]; SLC12A6 [PMID 8663127, 10187864, 10347194, 10600773, 12657561, 12739168 and 2 more]; SLC12A7 [PMID 8663127, 10187864, 10347194, 10600773, 12657561, 12739168 and 2 more]; SLC13A1 [PMID 10811962, 11161786, 14722772]; SLC13A2 [PMID 8946005, 8967342, 12177002, 12445824, 14722772]; SLC13A3 [PMID 10099705, 10794676, 11076394, 11076396, 14579113, 14722772]; SLC13A4 [PMID 10535998, 14722772, 15607730]; SLC13A5 [PMID 8946005, 8967342, 12177002, 12445824, 14722772]; SLC17A1 [PMID 8815811, 12750889, 12759754, 12811560, 14722772]; SLC17A2 [PMID 8815811, 12750889, 12759754, 12811560, 14722772]; SLC17A3 [PMID 8815811, 10362779, 12750889, 12759754, 12811560, 14722772 and 2 more]; SLC17A4 [PMID 8815811, 12750889, 12759754, 12811560, 14722772]; SLC1A1 [PMID 14530974, 14722772]; SLC1A2 [PMID 14530974, 14722772]; SLC1A4 [PMID 11824937, 14502423, 14530974, 14722772]; SLC1A5 [PMID 14530974, 14722772]; SLC1A6 [PMID 14530974, 14722772]; SLC1A7 [PMID 14530974, 14722772]; SLC20A1 [PMID 8815811, 12750889, 12759754, 12811560, 14722772]; SLC22A5 [PMID 10747860, 10891391, 10930503, 11133652, 11325958, 12719981 and 2 more].
SLC4A10 catalyses a step that precedes the step catalysed by SLC23A1 [PMID 10471399, 10556483, 10556521, 10631088, 11396616, 14722772 and 3 more]; SLC24A2 [PMID 9478004, 10484410, 10662833, 11294880, 12379639, 14722772 and 1 more]; SLC24A3 [PMID 9478004, 10484410, 10662833, 11294880, 12379639, 14722772 and 1 more]; SLC25A20 [PMID 10823827, 14722772]; SLC26A1 [PMID 12759755, 14722772]; SLC26A11 [PMID 12759755, 14722772]; SLC26A2 [PMID 12759755, 14722772]; SLC26A3 [PMID 2594752, 3015590, 7506871, 7530501, 7683425, 7923606 and 14 more]; SLC26A4 [PMID 12759755, 14722772]; SLC26A7 [PMID 12759755, 14722772]; SLC26A9 [PMID 12759755, 14722772]; SLC27A2 [PMID 10479480, 12856180, 14722772, 15522816]; SLC27A3 [PMID 9878842, 12856180, 14722772, 15522816]; SLC27A4 [PMID 9878842, 12856180, 14722772, 15522816]; SLC27A5 [PMID 10479480, 12856180, 14722772, 15522816]; SLC28A2 [PMID 12856181, 14722772]; SLC28A3 [PMID 12856181, 14722772]; SLC34A2 [PMID 8815811, 12750889, 12759754, 12811560, 14722772]; SLC34A3 [PMID 8815811, 12750889, 12759754, 12811560, 14722772]; SLC38A1 [PMID 1348489, 1376926, 7534987, 8954799, 10391915, 10747860 and 10 more]; SLC38A2 [PMID 1348489, 7534987, 8954799, 10747860, 10891391, 10930503 and 8 more]; SLC38A3 [PMID 10823827, 12845534, 14722772, 18195088]; SLC38A4 [PMID 1348489, 1376926, 7534987, 8954799, 10391915, 10747860 and 10 more]; SLC38A5 [PMID 10823827, 12845534, 14722772, 18195088]; SLC3A1 [PMID 14722772, 14770310].
SLC4A10 catalyses a step that precedes the step catalysed by SLC3A2 [PMID 1348489, 1376926, 7534987, 8954799, 10391915, 10891391 and 10 more]; SLC4A1 [PMID 2594752, 3015590, 7506871, 7530501, 7683425, 7923606 and 16 more]; SLC4A2 [PMID 2594752, 3015590, 7506871, 7530501, 7683425, 7923606 and 13 more]; SLC4A7 [PMID 9235899, 9651366, 10347222, 10362779, 10545938, 10978526 and 7 more]; SLC4A9 [PMID 9235899, 9651366, 10347222, 10362779, 10545938, 10978526 and 7 more]; SLC5A1 [PMID 1372904, 2490366, 7537337, 7789985, 8063771, 8559252 and 11 more]; SLC5A10 [PMID 1372904, 1415574, 7537337, 7789985, 8282810, 11133510 and 4 more]; SLC5A11 [PMID 1372904, 7537337, 7789985, 12039040, 12133831, 12748858 and 2 more]; SLC5A12 [PMID 1372904, 1415574, 7537337, 7789985, 8282810, 11133510 and 4 more]; SLC5A2 [PMID 1372904, 1415574, 7537337, 7789985, 8282810, 11133510 and 4 more]; SLC5A3 [PMID 1372904, 1415574, 2490366, 7537337, 7789985, 8063771 and 15 more]; SLC5A5 [PMID 1372904, 2490366, 7537337, 7789985, 8063771, 8559252 and 9 more]; SLC5A7 [PMID 10362779, 11027560, 11068039, 12675135, 14722772, 18319254 and 1 more]; SLC5A9 [PMID 1372904, 1415574, 7537337, 7789985, 8282810, 11133510 and 5 more]; SLC6A1 [PMID 2387399, 7874447, 10362779, 10973981, 12719981, 14722772 and 2 more]; SLC6A11 [PMID 2387399, 7874447, 10362779, 10973981, 12719981, 14722772 and 2 more]; SLC6A12 [PMID 7589472, 10358010, 10362779, 12719981, 14722772, 18319254]; SLC6A13 [PMID 2387399, 7874447, 10362779, 10973981, 12719981, 14722772 and 2 more]; SLC6A14 [PMID 1348489, 1376926, 7534987, 8954799, 10362779, 10391915 and 19 more]; SLC6A2 [PMID 12719981, 14722772]; SLC6A20 [PMID 14722772, 15632147, 18195088, 18400692, 19184091, 19657969]; SLC6A3 [PMID 12719981, 14722772]; SLC6A4 [PMID 7681602, 10362779, 12719981, 14722772, 17506858, 17726476 and 1 more]; SLC6A5 [PMID 8183239, 9845349, 10362779, 12719981, 14722772, 16751771 and 2 more]; SLC6A6 [PMID 1324004, 2206910, 8010975, 10362779, 12719981, 14722772 and 5 more].
SLC4A10 catalyses a step that precedes the step catalysed by SLC6A7 [PMID 7651355, 10362779, 12719981, 14722772, 18319254]; SLC6A8 [PMID 12719981, 14722772]; SLC7A1 [PMID 1348489, 1376926, 7534987, 8954799, 10391915, 10747860 and 10 more]; SLC7A2 [PMID 1348489, 1376926, 7534987, 8954799, 10391915, 10747860 and 10 more]; SLC7A3 [PMID 1348489, 1376926, 7534987, 8954799, 10391915, 10747860 and 10 more]; SLC7A5 [PMID 14722772, 14770309, 14770310]; SLC7A6 [PMID 11546643, 14722772, 14770309, 14770310, 18195088]; SLC7A7 [PMID 11546643, 14722772, 14770310, 18195088]; SLC7A9 [PMID 11076394, 11076396, 12811560, 14579113, 14722772]; SLC8A2 [PMID 2484986, 12406570, 14722772]; SLC9A1 [PMID 2536298, 2581505, 7631746, 7759094, 8199403, 8595899 and 4 more]; SLC9A2 [PMID 2536298, 2581505, 7631746, 7759094, 8199403, 8595899 and 4 more]; SLC9A3 [PMID 2536298, 2581505, 7631746, 7759094, 8199403, 8595899 and 4 more]; SLC9A4 [PMID 2536298, 2581505, 7631746, 7759094, 8199403, 8595899 and 4 more]; SLC9A7 [PMID 10362779, 11279194, 11940519, 14722772, 15522866, 18319254]; SLC9A8 [PMID 10362779, 11279194, 14722772, 15522866, 18319254]; SLCO1A2 [PMID 8787677, 9007731, 9334206, 12507753, 14722772]; SLCO1B1 [PMID 9007731, 9334206, 10358072, 12507753, 14722772]; SLCO1C1 [PMID 9007731, 9334206, 12507753, 14722772]; SLCO2A1 [PMID 8787677, 9334206, 12507753, 14722772]; SLCO2B1 [PMID 9007731, 9334206, 12507753, 14722772]; SLCO3A1 [PMID 8787677, 9007731, 9334206, 12507753, 14722772]; SLCO4A1 [PMID 8787677, 9007731, 9334206, 12507753, 14722772].
SLC4A10 controls transport of the chemical Sodium [PMID 14722772]; chloride [PMID 10362779, 14722772, 18319254]; hydrogencarbonate [PMID 10362779, 14722772, 18319254].